# PMAIP1
Type: protein
Organism: Homo sapiens
Identifier: Q13794
Protein name: Phorbol-12-myristate-13-acetate-induced protein 1

Curated causal relations that act on it:
TP53 (Cellular tumor antigen p53) increases the expression of PMAIP1 by transcriptional regulation (indirect).
  Evidence (PMID 10807576; Homo sapiens; Nuclear p53): Expression of noxa was dependent on p53. Noxa represent a mediator of p53-dependent apoptosis.
  Evidence (PMID 14500851; Homo sapiens): P53 has the ability to activate transcription of various proapoptotic genes, including those encoding members of the bcl-2 family, such as the bh-3 only proteins bax, noxa, and puma pmaip1 may thus represent a mediator of tp53-dependent apoptosis.

TP73 (Tumor protein p73) increases the expression of PMAIP1 by transcriptional regulation (indirect).
  Evidence (PMID 17700533; Homo sapiens): Dissociation of p73 and HDM2 leads to increased p73 transcriptional activity with upregulation of p73 target genes noxa, puma and p21, as well as enhanced apoptosis.

CDK5 (Cyclin-dependent kinase 5) down-regulates PMAIP1 by phosphorylation at Ser13 (ARKNAQPsPARAPAE).
  Evidence (PMID 21145489; Homo sapiens, leukemia cell): We show that noxa is phosphorylated on a serine residue (s(13)) in the presence of glucose. Phosphorylation promotes its cytosolic sequestration and suppresses its apoptotic function. We identify cdk5 as the noxa kinase

hsa-mir-200b-3p (microRNA) destabilizes PMAIP1 by post transcriptional regulation.
  Evidence (PMID 38503887; Homo sapiens, HEK-293 cell): Noxa inhibits oncogenesis through ZNF519 in gastric cancer and is suppressed by hsa-miR-200b-3p

FUBP1 (Far upstream element-binding protein 1) represses the expression of PMAIP1 by transcriptional regulation (indirect).
  Evidence (PMID 19637194; Homo sapiens): FBP1 down-regulates cell cycle inhibitors and proapoptotic genes. Interestingly, we also observed the up-regulation of proapoptotic genes following FBP1 knockdown in Hep3B cells. In particular, elevated expression of the Bcl-2 family members Bik and Noxa was detected.

MARCHF5 (E3 ubiquitin-protein ligase MARCHF5) down-regulates the quantity of PMAIP1 by ubiquitination.
  Evidence (PMID 32015503; Homo sapiens): MARCH5 promotes ubiquitination of MCL1 and NOXA. Of note, MARCH5 depletion led to the accumulation of MCL1 and NOXA in asynchronous as well as G2 cells, suggesting that MARCH5 controls NOXA/MCL1 levels throughout the cell cycle.

RNF7 (RING-box protein 2) down-regulates the activity of PMAIP1 by ubiquitination.
  Evidence (PMID 23136067; Homo sapiens): SAG (Sensitive to Apoptosis Gene), also known as RBX2 (RING box protein 2), ROC2 (Regulator of Cullins 2), or RNF7 (RING Finger Protein 7), was originally cloned in our laboratory as a redox inducible antioxidant protein and later characterized as the second member of the RBX/ROC RING component of the SCF (SKP1-CUL-F-box Proteins) E3 ubiquitin ligase. by forming a complex with other components of the SCF E3 ligase, SAG promotes ubiquitination and degradation of a number of protein substrates, including c-JUN, DEPTOR, HIF-1α, IκBα, NF1, NOXA, p27, and procaspase-3, thus regulating various signaling pathways and biological processes.